A drug

Properties
- Component: Ferric chloride, Manganese chloride, Zinc sulfate, Cupric sulfate, Potassium iodide

Efficacy
- Supplement (mineral)

This drug is Ferric chloride, manganese chloride, zinc sulfate, cupric sulfate and potassium iodide.
KEGG drug D04956
Also called: Elemenmic (TN)

Classification
- Therapeutic category of drugs in Japan > 3  Agents affecting metabolism > 32  Nutrients, tonics > 322  Mineral preparations > 3229  Others

Comment
- Therapeutic category: 3229
- Product: D04956<JP>

Cross-references
- PubChem: 17398230
